# messenger RNA
Type: small molecule
Organism: Homo sapiens
Identifier: CHEBI:33699

Curated causal relations that act on it:
- RNA_splicing (phenotype) up-regulates messenger RNA (small molecule) (indirect).
  Evidence (PMID 32140746; Homo sapiens): The splicing of introns from nuclear precursors of message RNA (pre-mRNA) is executed by the spliceosome, a ribonucleoprotein (RNP) apparatus that first surfaced in the literature in 1985
- PABPC1 (Polyadenylate-binding protein 1) stabilizes messenger RNA (small molecule) by binding.
  Evidence (PMID 25480299; Homo sapiens): As poly(A)+ mRNAs are associated with poly(A) binding protein (PABP) in cells his result suggests that PABPC1 binds preferentially to long poly(A) tails and protects them from TUT4/7 and thereby enhances the selectivity of uridylation according to poly(A) tail length.
- PABPC3 (Polyadenylate-binding protein 3) stabilizes messenger RNA (small molecule) by binding.
  Evidence (PMID 25480299; Homo sapiens): As poly(A)+ mRNAs are associated with poly(A) binding protein (PABP) in cells his result suggests that PABPC1 binds preferentially to long poly(A) tails and protects them from TUT4/7 and thereby enhances the selectivity of uridylation according to poly(A) tail length.
- PABPC4 (Polyadenylate-binding protein 4) stabilizes messenger RNA (small molecule) by binding.
  Evidence (PMID 25480299; Homo sapiens): As poly(A)+ mRNAs are associated with poly(A) binding protein (PABP) in cells his result suggests that PABPC1 binds preferentially to long poly(A) tails and protects them from TUT4/7 and thereby enhances the selectivity of uridylation according to poly(A) tail length.
- PABPN1 (Polyadenylate-binding protein 2) stabilizes messenger RNA (small molecule) by binding.
  Evidence (PMID 25480299; Homo sapiens): As poly(A)+ mRNAs are associated with poly(A) binding protein (PABP) in cells his result suggests that PABPC1 binds preferentially to long poly(A) tails and protects them from TUT4/7 and thereby enhances the selectivity of uridylation according to poly(A) tail length.
- PAPOLA (Poly(A) polymerase alpha) stabilizes messenger RNA (small molecule) by chemical modification.
  Evidence (PMID 19224921; Homo sapiens): Inositol 1,4,5-triphosphate receptor-binding protein released with inositol 1,4,5-triphosphate (IRBIT) associates with components of the mRNA 3' processing machinery in a phosphorylation-dependent manner and inhibits polyadenylation In addition to CPSF, IRBIT interacted in vitro with poly(A) polymerase (PAP), which is the enzyme recruited by CPSF to elongate the poly(A) tail, and inhibited PAP activity in a phosphorylation-dependent manner.
- PAPOLB (Poly(A) polymerase beta) stabilizes messenger RNA (small molecule) by chemical modification.
  Evidence (PMID 19224921; Homo sapiens): Inositol 1,4,5-triphosphate receptor-binding protein released with inositol 1,4,5-triphosphate (IRBIT) associates with components of the mRNA 3' processing machinery in a phosphorylation-dependent manner and inhibits polyadenylation In addition to CPSF, IRBIT interacted in vitro with poly(A) polymerase (PAP), which is the enzyme recruited by CPSF to elongate the poly(A) tail, and inhibited PAP activity in a phosphorylation-dependent manner.
- RNGTT (mRNA-capping enzyme) up-regulates the quantity of messenger RNA (small molecule) by chemical modification.
  Evidence (PMID 9512541; Homo sapiens): The human mRNA 5'-capping enzyme cDNA was identified. Three highly related cDNAs, HCE1 (human mRNAcappingenzyme1), HCE1A and HCE1B , were isolated from a HeLa cDNA library. The HCE1 cDNA has the longest ORF, which can encode a 69 kDa protein. A short region of 69 bp in the 3'-half of the HCE1 ORF was missing in HCE1A and HCE1B , and, additionally, HCE1B has an early translation termi
- RNMT (mRNA cap guanine-N(7) methyltransferase) up-regulates the quantity of messenger RNA (small molecule) by chemical modification.
  Evidence (PMID 27422871; Homo sapiens): Maturation and translation of mRNA in eukaryotes requires the addition of the 7-methylguanosine cap. In vertebrates, the cap methyltransferase, RNA guanine-7 methyltransferase (RNMT), has an activating subunit, RNMT-Activating Miniprotein (RAM). Here we report the first crystal structure of the human RNMT in complex with the activation domain of RAM.
- mRNA_capping (phenotype) stabilizes messenger RNA (small molecule) by chemical modification (indirect).
  Evidence (PMID 19224921; Homo sapiens): Because only mRNA molecules that have been correctly spliced, capped at the 5′ extremity, and processed at the 3′ extremity can be used as templates for translation, processing of mRNA precursors plays a critical role in the regulation of gene expression. 3′ processing of pre-mRNAs comprises two steps (reviewed in Ref. 4): cleavage and polyadenylation.
- mRNA_polyadenylation (phenotype) stabilizes messenger RNA (small molecule) by chemical modification (indirect).
  Evidence (PMID 19224921; Homo sapiens): Because only mRNA molecules that have been correctly spliced, capped at the 5′ extremity, and processed at the 3′ extremity can be used as templates for translation, processing of mRNA precursors plays a critical role in the regulation of gene expression. 3′ processing of pre-mRNAs comprises two steps (reviewed in Ref. 4): cleavage and polyadenylation.
- CFI complex (complex: NUDT21, CPSF6, CPSF7) up-regulates the quantity of messenger RNA (small molecule) by cleavage.
  Evidence (PMID 8626397; Homo sapiens): Purification and characterization of human cleavage factor Im involved in the 3' end processing of messenger RNA precursors Gel retardation experiments confirmed the results obtained by UV cross-linking. In addition, we could show that CF Im stabilizes the binding of the cleavage and polyadenylation specificity factor (CPSF) to pre-mRNA and that CPSF and CF Im together form a slower migrating complex with pre-mRNA than the single protein factors.
- CFII complex (complex: PCF11, CLP1) up-regulates the quantity of messenger RNA (small molecule) by cleavage.
  Evidence (PMID 30139799; Homo sapiens): Cleavage factor II (CF II) is a poorly characterized component of the multiprotein complex catalyzing 3' cleavage and polyadenylation of mammalian mRNA precursors. We have reconstituted CF II as a heterodimer of hPcf11 and hClp1. The heterodimer is active in partially reconstituted cleavage reactions
- precursor messenger RNA (small molecule) up-regulates the quantity of messenger RNA (small molecule) as its precursor.
  Evidence (PMID 19224921; Homo sapiens): Because only mRNA molecules that have been correctly spliced, capped at the 5′ extremity, and processed at the 3′ extremity can be used as templates for translation, processing of mRNA precursors plays a critical role in the regulation of gene expression. 3′ processing of pre-mRNAs comprises two steps (reviewed in Ref. 4): cleavage and polyadenylation.
- Cap-binding complex (complex: NCBP2, NCBP1) up-regulates messenger RNA (small molecule) by relocalization.
  Evidence (PMID 32873578; Homo sapiens): The largely nuclear cap-binding complex (CBC) binds to the 5′ caps of RNA polymerase II (RNAPII)-synthesized transcripts and serves as a dynamic interaction platform for a myriad of RNA processing factors that regulate gene expression.
- Exon junction complex (complex: CASC3, EIF4A3, MAGOH, RBM8A) up-regulates the activity of messenger RNA (small molecule) by relocalization.
  Evidence (PMID 11532962; Homo sapiens): The exon–exon junction complex provides a binding platform for factors involved in mRNA export and nonsense-mediated mRNA decay
- NCBP1 (Nuclear cap-binding protein subunit 1) up-regulates the activity of messenger RNA (small molecule) by relocalization.
  Evidence (PMID 26382858; Homo sapiens): The cap-binding complex (CBC), consisting of the nuclear cap-binding protein (NCBP) 2 and its adaptor NCBP1, is believed to bind all capped RNA and to be necessary for its processing and intracellular localization.
- NCBP3 (Nuclear cap-binding protein subunit 3) up-regulates the activity of messenger RNA (small molecule) by relocalization.
  Evidence (PMID 26382858; Homo sapiens): The cap-binding complex (CBC), consisting of the nuclear cap-binding protein (NCBP) 2 and its adaptor NCBP1, is believed to bind all capped RNA and to be necessary for its processing and intracellular localization.
- CCR4-NOT complex (complex: CNOT1, CNOT3, CNOT4, CNOT9, CNOT6L, TNKS1BP1, CNOT10, CNOT2, CNOT8, CNOT7, CNOT11, CNOT6) destabilizes messenger RNA (small molecule) by chemical modification.
  Evidence (PMID 31320642; Homo sapiens): CCR4-NOT is a conserved multiprotein complex which regulates eukaryotic gene expression principally via shortening of poly(A) tails of messenger RNA or deadenylation.  The poly(A) tails at 3′ ends of eukaryotic mRNAs are crucial for their cytoplasmic stability and to enhance the initiation of translation. Newly synthesized metazoan mRNAs possess long poly(A) tails1, and following export to the cytoplasm the tails are reported to be ~60–80 nucleotides on average at steady state2. Poly(A) tails are also important for translational efficiency at the embryonic stage2 and the length of the poly(A) tail was reported to be correlated with translational efficiency3. The multisubunit CCR4-NOT complex is principally responsible for efficient processive shortening of poly(A) tails, or deadenylation, in addition to other function
- PAN2-PAN3 deadenylation complex (complex: PAN2, PAN3) destabilizes messenger RNA (small molecule) by chemical modification.
  Evidence (PMID 34280615; Homo sapiens): There are two major deadenylase complexes, Ccr4-Not and Pan2-Pan3, which shorten the 3′ poly(A) tail of mRNA and are conserved from yeast to human.The Ccr4-Not complex has two catalytic subunits including the Ccr4 (Carbon catabolite repressor 4) and Pop2 (PGK promoter directed overproduction). The Pan2-Pan3 complex comprises the catalytic subunit Pan2, a member of the RNase D family, and the regulatory subunit Pan3. Degradation of mRNA begins with either shortening of the poly(A) tail by deadenylases or removal of 5′ cap structure by the decapping enzyme Dcp1-Dcp2.